# morphogenetic protein associated with SpoVID
KEGG ortholog K06370
Symbol: safA

[Functional classification]
  KEGG Orthology (KO) > Not Included in Pathway or Brite > Unclassified: signaling and cellular processes > Cell growth

[Genes in model organisms]
  Bacillus subtilis subsp. subtilis 168: safA

[References]
  Costa T et al. Interaction between coat morphogenetic proteins SafA and SpoVID. J Bacteriol 188:7731-41 (2006) doi:10.1128/JB.00761-06
  Ozin AJ et al. Morphogenetic proteins SpoVID and SafA form a complex during assembly of the Bacillus subtilis spore coat. J Bacteriol 182:1828-33 (2000) doi:10.1128/JB.182.7.1828-1833.2000
